NUAK1 (Homo sapiens): relations recorded in PhosphoSitePlus

NUAK1 changes the state of PPP1R12A [PMID 18088087, 18212344, 18669648, 18707149, 19351860, 19362540 and 38 more]; TP53 [PMID 1406679, 8327466, 9254608, 9315650, 9363941, 9467949 and 426 more].
NUAK1 controls phosphorylation of CASP6 [PMID 15273717, 22433863, 22483120]; CDKN1A [PMID 10753973, 11756412, 17855660, 19822666, 20307683, 23886938 and 1 more]; LATS1 [PMID 15144186, 18669648, 18691976, 19369195, 19413330, 19651622 and 21 more]; MAPT [PMID 7706316, 8858002, 8999860, 9108484, 9614189, 9735171 and 80 more]; PPP1R12A [PMID 18088087, 18212344, 18669648, 18707149, 19351860, 19362540 and 38 more]; TP53 [PMID 1406679, 8327466, 9254608, 9315650, 9363941, 9467949 and 426 more].
NUAK1 has its phosphorylation controlled by AKT1 [PMID 12409306, 15060171, 16488889, 19927127]; CDK1 [PMID 19276368, 21712546, 22617229, 24785407]; PLK1 [PMID 24785407]; STK11 [PMID 14976552, 16488889, 19369195, 19927127, 20354225, 21317932]; STK38L [PMID 14976552, 16488889, 19369195, 19927127, 20354225, 21317932].
NUAK1 has its state changed by STK11 [PMID 14976552, 16488889, 19369195, 19927127, 20354225, 21317932].